AMP biosynthesis via salvage pathway in Bordetella avium (strain 197N)

Class: Purine metabolism

Sub-pathway: AMP from ADP
Step 1 of 1: Adenylate kinase, gene adk (BAV2103), UniProt Q2KZE4, EC 2.7.4.3
  AMP + ATP = 2 ADP [RHEA:12973]
  Location: Cytoplasm
  Function: Catalyzes the reversible transfer of the terminal phosphate group between ATP and AMP. Plays an important role in cellular energy homeostasis and in adenine nucleotide metabolism.
  Evidence for the pathway: by sequence model

Sub-pathway: AMP from adenine
Step 1 of 1: Adenine phosphoribosyltransferase, gene apt (BAV3106), UniProt Q2KUE4, EC 2.4.2.7
  AMP + diphosphate = 5-phospho-alpha-D-ribose 1-diphosphate + adenine [RHEA:16609]
  Location: Cytoplasm
  Evidence for the pathway: by sequence model
